Target: RNF185
Organism: Homo sapiens
Identifier: Q96GF1
Protein name: E3 ubiquitin-protein ligase RNF185

Regulation collected from pathway and interaction resources:
BIRC6+RPS27A complex activates RNF185 [SIGNOR; PMID 34199813]
BIRC6+UBA52 complex activates RNF185 [SIGNOR; PMID 34199813]
BIRC6+UBB complex activates RNF185 [SIGNOR; PMID 34199813]
BIRC6+UBC complex activates RNF185 [SIGNOR; PMID 34199813]
RPS27A+UBE2A complex activates RNF185 [SIGNOR; PMID 34199813]
RPS27A+UBE2B complex activates RNF185 [SIGNOR; PMID 34199813]
RPS27A+UBE2C complex activates RNF185 [SIGNOR; PMID 34199813]
RPS27A+UBE2D1 complex activates RNF185 [SIGNOR; PMID 34199813]
RPS27A+UBE2D2 complex activates RNF185 [SIGNOR; PMID 34199813]
RPS27A+UBE2D3 complex activates RNF185 [SIGNOR; PMID 34199813]
RPS27A+UBE2D4 complex activates RNF185 [SIGNOR; PMID 34199813]
RPS27A+UBE2E1 complex activates RNF185 [SIGNOR; PMID 34199813]
RPS27A+UBE2E2 complex activates RNF185 [SIGNOR; PMID 34199813]
RPS27A+UBE2E3 complex activates RNF185 [SIGNOR; PMID 34199813]
RPS27A+UBE2G1 complex activates RNF185 [SIGNOR; PMID 34199813]
RPS27A+UBE2G2 complex activates RNF185 [SIGNOR; PMID 34199813]
RPS27A+UBE2H complex activates RNF185 [SIGNOR; PMID 34199813]
RPS27A+UBE2I complex activates RNF185 [SIGNOR; PMID 34199813]
RPS27A+UBE2J1 complex activates RNF185 [SIGNOR; PMID 34199813]
RPS27A+UBE2J2 complex activates RNF185 [SIGNOR; PMID 34199813]
RPS27A+UBE2K complex activates RNF185 [SIGNOR; PMID 34199813]
RPS27A+UBE2L3 complex activates RNF185 [SIGNOR; PMID 34199813]
RPS27A+UBE2L5 complex activates RNF185 [SIGNOR; PMID 34199813]
RPS27A+UBE2L6 complex activates RNF185 [SIGNOR; PMID 34199813]
RPS27A+UBE2M complex activates RNF185 [SIGNOR; PMID 34199813]
RPS27A+UBE2N complex activates RNF185 [SIGNOR; PMID 34199813]
RPS27A+UBE2NL complex activates RNF185 [SIGNOR; PMID 34199813]
RPS27A+UBE2Q1 complex activates RNF185 [SIGNOR; PMID 34199813]
RPS27A+UBE2Q2 complex activates RNF185 [SIGNOR; PMID 34199813]
RPS27A+UBE2R2 complex activates RNF185 [SIGNOR; PMID 34199813]
RPS27A+UBE2S complex activates RNF185 [SIGNOR; PMID 34199813]
RPS27A+UBE2T complex activates RNF185 [SIGNOR; PMID 34199813]
RPS27A+UBE2U complex activates RNF185 [SIGNOR; PMID 34199813]
RPS27A+UBE2V1 complex activates RNF185 [SIGNOR; PMID 34199813]
RPS27A+UBE2V2 complex activates RNF185 [SIGNOR; PMID 34199813]
RPS27A+UBE2W complex activates RNF185 [SIGNOR; PMID 34199813]
RPS27A+UBE2Z complex activates RNF185 [SIGNOR; PMID 34199813]
UBA52+UBE2A complex activates RNF185 [SIGNOR; PMID 34199813]
UBA52+UBE2B complex activates RNF185 [SIGNOR; PMID 34199813]
UBA52+UBE2C complex activates RNF185 [SIGNOR; PMID 34199813]
UBA52+UBE2D1 complex activates RNF185 [SIGNOR; PMID 34199813]
UBA52+UBE2D2 complex activates RNF185 [SIGNOR; PMID 34199813]
UBA52+UBE2D3 complex activates RNF185 [SIGNOR; PMID 34199813]
UBA52+UBE2D4 complex activates RNF185 [SIGNOR; PMID 34199813]
UBA52+UBE2E1 complex activates RNF185 [SIGNOR; PMID 34199813]
UBA52+UBE2E2 complex activates RNF185 [SIGNOR; PMID 34199813]
UBA52+UBE2E3 complex activates RNF185 [SIGNOR; PMID 34199813]
UBA52+UBE2G1 complex activates RNF185 [SIGNOR; PMID 34199813]
UBA52+UBE2G2 complex activates RNF185 [SIGNOR; PMID 34199813]
UBA52+UBE2H complex activates RNF185 [SIGNOR; PMID 34199813]
UBA52+UBE2I complex activates RNF185 [SIGNOR; PMID 34199813]
UBA52+UBE2J1 complex activates RNF185 [SIGNOR; PMID 34199813]
UBA52+UBE2J2 complex activates RNF185 [SIGNOR; PMID 34199813]
UBA52+UBE2K complex activates RNF185 [SIGNOR; PMID 34199813]
UBA52+UBE2L3 complex activates RNF185 [SIGNOR; PMID 34199813]
UBA52+UBE2L5 complex activates RNF185 [SIGNOR; PMID 34199813]
UBA52+UBE2L6 complex activates RNF185 [SIGNOR; PMID 34199813]
UBA52+UBE2M complex activates RNF185 [SIGNOR; PMID 34199813]
UBA52+UBE2N complex activates RNF185 [SIGNOR; PMID 34199813]
UBA52+UBE2NL complex activates RNF185 [SIGNOR; PMID 34199813]
UBA52+UBE2Q1 complex activates RNF185 [SIGNOR; PMID 34199813]
UBA52+UBE2Q2 complex activates RNF185 [SIGNOR; PMID 34199813]
UBA52+UBE2R2 complex activates RNF185 [SIGNOR; PMID 34199813]
UBA52+UBE2S complex activates RNF185 [SIGNOR; PMID 34199813]
UBA52+UBE2T complex activates RNF185 [SIGNOR; PMID 34199813]
UBA52+UBE2U complex activates RNF185 [SIGNOR; PMID 34199813]
UBA52+UBE2V1 complex activates RNF185 [SIGNOR; PMID 34199813]
UBA52+UBE2V2 complex activates RNF185 [SIGNOR; PMID 34199813]
UBA52+UBE2W complex activates RNF185 [SIGNOR; PMID 34199813]
UBA52+UBE2Z complex activates RNF185 [SIGNOR; PMID 34199813]
UBB+UBE2A complex activates RNF185 [SIGNOR; PMID 34199813]
UBB+UBE2B complex activates RNF185 [SIGNOR; PMID 34199813]
UBB+UBE2C complex activates RNF185 [SIGNOR; PMID 34199813]
UBB+UBE2D1 complex activates RNF185 [SIGNOR; PMID 34199813]
UBB+UBE2D2 complex activates RNF185 [SIGNOR; PMID 34199813]
UBB+UBE2D3 complex activates RNF185 [SIGNOR; PMID 34199813]
UBB+UBE2D4 complex activates RNF185 [SIGNOR; PMID 34199813]
UBB+UBE2E1 complex activates RNF185 [SIGNOR; PMID 34199813]
UBB+UBE2E2 complex activates RNF185 [SIGNOR; PMID 34199813]
UBB+UBE2E3 complex activates RNF185 [SIGNOR; PMID 34199813]
UBB+UBE2G1 complex activates RNF185 [SIGNOR; PMID 34199813]
UBB+UBE2G2 complex activates RNF185 [SIGNOR; PMID 34199813]
UBB+UBE2H complex activates RNF185 [SIGNOR; PMID 34199813]
UBB+UBE2I complex activates RNF185 [SIGNOR; PMID 34199813]
UBB+UBE2J1 complex activates RNF185 [SIGNOR; PMID 34199813]
UBB+UBE2J2 complex activates RNF185 [SIGNOR; PMID 34199813]
UBB+UBE2K complex activates RNF185 [SIGNOR; PMID 34199813]
UBB+UBE2L3 complex activates RNF185 [SIGNOR; PMID 34199813]
UBB+UBE2L5 complex activates RNF185 [SIGNOR; PMID 34199813]
UBB+UBE2L6 complex activates RNF185 [SIGNOR; PMID 34199813]
UBB+UBE2M complex activates RNF185 [SIGNOR; PMID 34199813]
UBB+UBE2N complex activates RNF185 [SIGNOR; PMID 34199813]
UBB+UBE2NL complex activates RNF185 [SIGNOR; PMID 34199813]
UBB+UBE2Q1 complex activates RNF185 [SIGNOR; PMID 34199813]
UBB+UBE2Q2 complex activates RNF185 [SIGNOR; PMID 34199813]
UBB+UBE2R2 complex activates RNF185 [SIGNOR; PMID 34199813]
UBB+UBE2S complex activates RNF185 [SIGNOR; PMID 34199813]
UBB+UBE2T complex activates RNF185 [SIGNOR; PMID 34199813]
UBB+UBE2U complex activates RNF185 [SIGNOR; PMID 34199813]
UBB+UBE2V1 complex activates RNF185 [SIGNOR; PMID 34199813]
UBB+UBE2V2 complex activates RNF185 [SIGNOR; PMID 34199813]
UBB+UBE2W complex activates RNF185 [SIGNOR; PMID 34199813]
UBB+UBE2Z complex activates RNF185 [SIGNOR; PMID 34199813]
UBC+UBE2A complex activates RNF185 [SIGNOR; PMID 34199813]
UBC+UBE2B complex activates RNF185 [SIGNOR; PMID 34199813]
UBC+UBE2C complex activates RNF185 [SIGNOR; PMID 34199813]
UBC+UBE2D1 complex activates RNF185 [SIGNOR; PMID 34199813]
UBC+UBE2D2 complex activates RNF185 [SIGNOR; PMID 34199813]
UBC+UBE2D3 complex activates RNF185 [SIGNOR; PMID 34199813]
UBC+UBE2D4 complex activates RNF185 [SIGNOR; PMID 34199813]
UBC+UBE2E1 complex activates RNF185 [SIGNOR; PMID 34199813]
UBC+UBE2E2 complex activates RNF185 [SIGNOR; PMID 34199813]
UBC+UBE2E3 complex activates RNF185 [SIGNOR; PMID 34199813]
UBC+UBE2G1 complex activates RNF185 [SIGNOR; PMID 34199813]
UBC+UBE2G2 complex activates RNF185 [SIGNOR; PMID 34199813]
UBC+UBE2H complex activates RNF185 [SIGNOR; PMID 34199813]
UBC+UBE2I complex activates RNF185 [SIGNOR; PMID 34199813]
UBC+UBE2J1 complex activates RNF185 [SIGNOR; PMID 34199813]
UBC+UBE2J2 complex activates RNF185 [SIGNOR; PMID 34199813]
UBC+UBE2K complex activates RNF185 [SIGNOR; PMID 34199813]
UBC+UBE2L3 complex activates RNF185 [SIGNOR; PMID 34199813]
UBC+UBE2L5 complex activates RNF185 [SIGNOR; PMID 34199813]
UBC+UBE2L6 complex activates RNF185 [SIGNOR; PMID 34199813]
UBC+UBE2M complex activates RNF185 [SIGNOR; PMID 34199813]
UBC+UBE2N complex activates RNF185 [SIGNOR; PMID 34199813]
UBC+UBE2NL complex activates RNF185 [SIGNOR; PMID 34199813]
UBC+UBE2Q1 complex activates RNF185 [SIGNOR; PMID 34199813]
UBC+UBE2Q2 complex activates RNF185 [SIGNOR; PMID 34199813]
UBC+UBE2R2 complex activates RNF185 [SIGNOR; PMID 34199813]
UBC+UBE2S complex activates RNF185 [SIGNOR; PMID 34199813]
UBC+UBE2T complex activates RNF185 [SIGNOR; PMID 34199813]
UBC+UBE2U complex activates RNF185 [SIGNOR; PMID 34199813]
UBC+UBE2V1 complex activates RNF185 [SIGNOR; PMID 34199813]
UBC+UBE2V2 complex activates RNF185 [SIGNOR; PMID 34199813]
UBC+UBE2W complex activates RNF185 [SIGNOR; PMID 34199813]
UBC+UBE2Z complex activates RNF185 [SIGNOR; PMID 34199813]
AR (Androgen receptor) regulates transcription of RNF185 [HTRIdb; PMID 20610535]
E2F4 (Transcription factor E2F4) regulates transcription of RNF185 [HTRIdb; PMID 17531812]
Binding partners, no direction known: RNF5 [HINT, IntAct; PMID 33961781, 25416956]; TMBIM6 [HINT, HuRI, IntAct; PMID 33961781, 32296183]; UBE2D1 [HINT, HuRI, IntAct; PMID 36966392, 19549727, 32296183]; UBE2D2 [HINT, HuRI, IntAct; PMID 29643511, 19549727, 32296183]; UBE2D3 [HINT, Lit-BM-17; PMID 24019521, 27485036, 19549727]; UBE2D4 [HuRI, IntAct; PMID 19549727, 32296183]; UBE2E2 [HuRI, IntAct; PMID 19549727, 32296183]; UBE2E3 [HuRI, IntAct; PMID 19549727, 25416956, 31515488, 32296183]; YIPF2 [HuRI, IntAct; PMID 25416956, 32296183]

Intercellular roles and location: intracellular, transmembrane